CTP biosynthesis via de novo pathway in Campylobacter jejuni (strain RM1221)

Class: Pyrimidine metabolism

Sub-pathway: UDP from UMP (UMPK route)
Step 1 of 1: Uridylate kinase, gene pyrH (CJE1410), UniProt Q5HTI9, EC 2.7.4.22
  UMP + ATP = UDP + ADP [RHEA:24400]
  Regulation: Allosterically activated by GTP. Inhibited by UTP.
  Location: Cytoplasm
  Function: Catalyzes the reversible phosphorylation of UMP to UDP.
  Evidence for the pathway: by sequence model

Sub-pathway: CTP from UDP
Step 2 of 2: CTP synthase, gene pyrG (CJE0027), UniProt Q5HXD1, EC 6.3.4.2
  UTP + L-glutamine + ATP + H2O = CTP + L-glutamate + ADP + phosphate + 2 H(+) [RHEA:26426]
  L-glutamine + H2O = L-glutamate + NH4(+) [RHEA:15889]
  UTP + NH4(+) + ATP = CTP + ADP + phosphate + 2 H(+) [RHEA:16597]
  Regulation: Allosterically activated by GTP, when glutamine is the substrate; GTP has no effect on the reaction when ammonia is the substrate. The allosteric effector GTP functions by stabilizing the protein conformation that binds the tetrahedral intermediate(s) formed during glutamine hydrolysis. Inhibited by the product CTP, via allosteric rather than competitive inhibition.
  Evidence for the pathway: by sequence model
